Pathway: polypeptide chain elongation
Organism: Jannaschia sp. (strain CCS1)

Class: Protein biosynthesis

Member: Elongation factor P, gene efp (Jann_3254), UniProt Q28M91
  Location: Cytoplasm
  Function: Involved in peptide bond synthesis. Stimulates efficient translation and peptide-bond synthesis on native or reconstituted 70S ribosomes in vitro. Probably functions indirectly by altering the affinity of the ribosome for aminoacyl-tRNA, thus increasing their reactivity as acceptors for peptidyl transferase.
  Evidence for the pathway: by sequence model
